Relations of Homo sapiens PLIN3 in Comparative Toxicogenomics Database, through Pathway Commons
Pathway Commons computed the links between genes from records about chemicals. Many just mean that two genes share a chemical or a treatment in the cited papers.

PLIN3 controls consumption of all-trans-retinyl palmitate [PMID 16741517, 17603008, 19181555].
PLIN3 has its expression controlled by FGF2 [PMID 37664457]; INS [PMID 28628672].
PLIN3 has its state changed by DIO1 [PMID 16131326, 16935842, 17105838, 21565810, 23397585, 24262987]; DIO2 [PMID 23397585, 24262987, 26004626]; DIO3 [PMID 23397585, 24262987]; OGA; THRA [PMID 24262987].
PLIN3 is affected by 17beta-estradiol [PMID 22217510]; 17beta-hydroxy-17-methylestra-4,9,11-trien-3-one [PMID 17152098]; 2,3,7,8-tetrachlorodibenzodioxine [PMID 23152189, 32109520]; 3,3',5,5'-tetrabromobisphenol A [PMID 31675489]; 3,3',5-triiodo-L-thyronine [PMID 24262987]; 3-isobutyl-1-methyl-7H-xanthine [PMID 28628672]; 4,4'-sulfonyldiphenol [PMID 28628672, 34186270]; 5-aza-2'-deoxycytidine [PMID 23300844]; Bisphenol B [PMID 34186270]; FR900359 [PMID 37730182]; N(alpha)-methyl-L-tryptophan [PMID 31054353]; N-methyl-4-phenylpyridinium [PMID 24810058]; Resveratrol [PMID 23557933]; acrolein [PMID 32699268]; aflatoxin B1 [PMID 22100608, 27153756]; alpha-pinene [PMID 32699268]; aristolochic acid A [PMID 33212167]; bisphenol A [PMID 28628672, 34186270, 37567409, 37664457]; butanal [PMID 26079696]; cadmium atom [PMID 35301059]; cadmium dichloride [PMID 24527689]; caffeine [PMID 35688186]; chloropicrin [PMID 26352163]; cisplatin [PMID 23300844]; copper(II) sulfate [PMID 19549813, 21595052].
PLIN3 is affected by crocidolite asbestos [PMID 25351596]; cyclosporin A [PMID 20106945, 25562108]; cytarabine [PMID 21198554]; dexamethasone [PMID 28628672]; diallyl trisulfide [PMID 16344271]; enzyme inhibitor [PMID 23301498]; hexadecanoic acid [PMID 30547786]; indometacin [PMID 28628672]; ivermectin [PMID 32959892]; lead(II) chloride [PMID 24419708]; norethisterone acetate [PMID 22217510]; oleic acid [PMID 30547786]; ozone [PMID 32699268]; paracetamol [PMID 21420995, 22230336, 29067470, 33387578]; propanal [PMID 26079696]; ribonucleotide; silicon dioxide [PMID 25351596, 25895662]; sodium arsenite [PMID 28589171, 34032870]; sunitinib [PMID 31533062]; temozolomide [PMID 31758290]; tert-butyl hydroperoxide [PMID 15336504]; urethane [PMID 28818685]; valproic acid [PMID 25979313]; volatile organic compound [PMID 32699268].
PLIN3 is in a complex with ANGPTL8.